Reaction: cyclosporin A + H(+) + O2 + NADPH = NADP(+) + cyclosporin A metabolite M18 + H2O
Mass and charge balanced.
Compounds:
- cyclosporin A (MNXM1371321; chebi:4031), C62H111N11O12, charge 0, SMILES C/C=C/C[C@@H](C)[C@@H](O)[C@H]1C(=O)N[C@@H](CC)C(=O)N(C)CC(=O)N(C)[C@@H](CC(C)C)C(=O)N[C@@H](C(C)C)C(=O)N(C)[C@@H](CC(C)C)C(=O)N[C@@H](C)C(=O)N[C@H](C)C(=O)N(C)[C@@H](CC(C)C)C(=O)N(C)[C@@H](CC(C)C)C(=O)N(C)[C@@H](C(C)C)C(=O)N1C
- H(+) (MNXM1; mnx:PROTON), H, charge 1, SMILES [H+]
- O2 (MNXM735438; chebi:15379), O2, charge 0, SMILES O=O
- NADPH (MNXM738702; chebi:57783), C21H26N7O17P3, charge -4, SMILES NC(=O)C1=CN([C@@H]2O[C@H](COP(=O)([O-])OP(=O)([O-])OC[C@H]3O[C@@H](N4C=NC5=C4N=CN=C5N)[C@H](OP(=O)([O-])[O-])[C@@H]3O)[C@@H](O)[C@H]2O)C=CC1
- NADP(+) (MNXM5; chebi:58349), C21H25N7O17P3, charge -3, SMILES NC(=O)C1=CC=C[N+]([C@@H]2O[C@H](COP(=O)([O-])OP(=O)([O-])OC[C@H]3O[C@@H](N4C=NC5=C4N=CN=C5N)[C@H](OP(=O)([O-])[O-])[C@@H]3O)[C@@H](O)[C@H]2O)=C1
- cyclosporin A metabolite M18 (MNXM744611; chebi:140175), C62H111N11O13, charge 0, SMILES CC[C@@H]1NC(=O)[C@H]([C@@H]2OC(CCO)C[C@H]2C)N(C)C(=O)[C@H](C(C)C)N(C)C(=O)[C@H](CC(C)C)N(C)C(=O)[C@H](CC(C)C)N(C)C(=O)[C@@H](C)NC(=O)[C@H](C)NC(=O)[C@H](CC(C)C)N(C)C(=O)[C@H](C(C)C)NC(=O)[C@H](CC(C)C)N(C)C(=O)CN(C)C1=O
- H2O (WATER; mnx:WATER), H2O, charge 0, SMILES [H]O[H]

The same reaction in each source database:
- BiGG: H2O H2O + Nicotinamide adenine dinucleotide phosphate + AM1c (cyclosporine) = H+ + Nicotinamide adenine dinucleotide phosphate - reduced + O2 O2 + Cyclosporine
- VMH: O2 + h + Nicotinamide adenine dinucleotide phosphate - reduced + cyclosporine => Water + Nicotinamide adenine dinucleotide phosphate + AM1c (cyclosporine)

Names: Oxidation of cyclosporine to AM1c in hepatocytes

Source identifiers: BiGG AM1CCShr, VMH AM1CCShr
MetaNetX MNXR154619
